L-methionine biosynthesis via de novo pathway in Acinetobacter baylyi (strain ATCC 33305 / BD413 / ADP1)

Class: Amino-acid biosynthesis

Sub-pathway: O-succinyl-L-homoserine from L-homoserine
Step 1 of 1: Homoserine O-succinyltransferase, gene metXS (ACIAD0529), UniProt Q6FEQ3, EC 2.3.1.46
  L-homoserine + succinyl-CoA = O-succinyl-L-homoserine + CoA [RHEA:22008] PMID:28581482
  Regulation: Requires MetW for activity.
  Location: Cytoplasm
  Function: Transfers a succinyl group from succinyl-CoA to L-homoserine, forming succinyl-L-homoserine.
  Evidence for the pathway: by sequence model
